Transport systems of one family in the Transporter Classification Database (Putative transport proteins).

Putative pore-forming protein, Synaptoporin (Knaus et al. 1990).
Example: Synpr of Mus musculus [Animals]
Substrates: molecule
Protein: Synpr (Q8BGN8) - Synaptoporin - Mus musculus (Mouse) - 4 TMS - Cytoplasmic vesicle / Multi-pass membrane protein
PMIDs: 16141072, 15489334

Synaptophysin-like protein of 326 aas and 4 TMSs
Example: Synaptophysin of Orechromis niloticus (Nile tilapia) (Tilapia nilotica) [Animals]
Protein: I3IWU8 - Uncharacterized protein - Oreochromis niloticus (Nile tilapia) - 4 TMS

Synaptophysin, SypH, of 299 aas and 4 TMSs
Example: Synaptophysin of Salmo salar (Atlantic salmon) [Animals]
Protein: C0PU22 - Synaptophysin - Salmo salar (Atlantic salmon) - 4 TMS

Synaptophysin (Syp), of 313 aas and 4 TMSs, functions in synaptic vesicle cycling, endocytosis, and synaptic plasticity, and plays a role in the process of membrane fusion during Ca2+-triggered exocytosis and catecholamine release from single vesicles of chromaffin cells. See family description (Chang et al. 2021). Synaptophysin transmembrane domain III controls fusion pore dynamics during Ca2+-triggered exocytosis (Hsiao and Jackson 2022).
Example: Synaptophysin of Homo sapiens [Animals]
Protein: SYP (P08247) - Synaptophysin - Homo sapiens (Human) - 4 TMS - Cytoplasmic vesicle / Multi-pass membrane protein

Major synaptic vesicle protein p38 of 228 aas and 4 TMSs
Example: Major synaptic vesicle protein p38 of Schistosoma japonicum (blood fluke) [Animals]
Protein: C1L5K7 - Synaptophysin (Major synaptic vesicle protein p38) - Schistosoma japonicum (Blood fluke) - 4 TMS

Pantophysin of 208 aas and 34 TMSs
Example: Pantophysin of Gadus morhua (Atlantic cod) [Animals]
Protein: Q98SD9 - Pantophysin - Gadus morhua (Atlantic cod) - 3 TMS

Uncharacterized protein of 198 aas and 4 TMSs.
Example: UP of Trichoplax adhaerens (Trichoplax reptans) [Animals]
Protein: TRIADDRAFT_56946 (B3RX02) - Putative uncharacterized protein - Trichoplax adhaerens - 4 TMS

MARVEL domain protein of 261 aas and 4 N-terminal TMSs
Example: MARVEL protein of Trichoplax adherens (Trichoplax reptans) [Animals]
Protein: TRIADDRAFT_63679 (B3RPX1) - Putative uncharacterized protein - Trichoplax adhaerens - 5 TMS

Synaptogyrin of 344 aas and 4 N-terminal TMSs
Example: Synaptogyrin of Echinococcus granulosus (tapeworm) [Animals]
Protein: U6J488 - Synaptogyrin - Echinococcus granulosus (Hydatid tapeworm) - 7 TMS

Synaptogyrin-2 of 213 aas and 4 TMSs
Example: Synaptogyrin of Chelonia mydas [Animals]
Protein: M7B5M6 - Synaptogyrin-2 - Chelonia mydas (Green sea-turtle) - 4 TMS

Synaptogyrin-1
Example: Synaptogyrin-1 of Mus musculus [Animals]
Protein: Syngr1 (O55100) - Synaptogyrin-1 - Mus musculus (Mouse) - 4 TMS - Membrane / Multi-pass membrane protein

This is The Tetraspan Vesicle Membrane Protein (TVP) Family (TC 9.B.130).